fatty acid kinase
Rhea reaction RHEA:60168

Enzyme classification: EC 2.7.2.18, fatty acid kinase
Equation: a fatty acid + ATP = a fatty acyl phosphate + ADP
Left side:
- a fatty acid [fatty acid anion]: CHEBI:28868; formula CO2R, charge -1; SMILES *C(=O)[O-]
- ATP [ATP(4−)]: CHEBI:30616; formula C10H12N5O13P3, charge -4; SMILES Nc1ncnc2c1ncn2[C@@H]1O[C@H](COP(=O)([O-])OP(=O)([O-])OP(=O)([O-])[O-])[C@@H](O)[C@H]1O
Right side:
- a fatty acyl phosphate [fatty acyl monophosphate(2−)]: CHEBI:177921; formula CO5PR, charge -2; SMILES *C(=O)OP(=O)([O-])[O-]
- ADP [ADP(3−)]: CHEBI:456216; formula C10H12N5O10P2, charge -3; SMILES Nc1ncnc2c1ncn2[C@@H]1O[C@H](COP(=O)([O-])OP(=O)([O-])[O-])[C@@H](O)[C@H]1O
Reaction SMILES (left to right): *C(=O)[O-].NC1=NC=NC2=C1N=CN2[C@@H]1O[C@H](COP(=O)([O-])OP(=O)([O-])OP(=O)([O-])[O-])[C@@H](O)[C@H]1O>>*C(=O)OP(=O)([O-])[O-].NC1=NC=NC2=C1N=CN2[C@@H]1O[C@H](COP(=O)([O-])OP(=O)([O-])[O-])[C@@H](O)[C@H]1O
Status: approved, chemically balanced.
Cross-references: MetaCyc RXN-19807; KEGG R12793
General form of 3 reaction(s):
- butanoate + ATP = butanoyl phosphate + ADP (RHEA:13585)
- propanoate + ATP = propanoyl phosphate + ADP (RHEA:23148)
- 2-methylpropanoate + ATP = 2-methylpropanoyl phosphate + ADP (RHEA:24156)

Literature: PMID:25002480, PMID:24673884, PMID:26774272
